CPEB3 (Homo sapiens): relations recorded in Comparative Toxicogenomics Database
This database curates links between chemicals and genes. Its gene-to-gene pairs are inferred by rule, often only because both genes are linked to the same chemical, so the cited papers may not show a direct effect.

CPEB3 has its state changed by AQP7 [PMID 11972053, 32406909]; AQP9 [PMID 11972053, 19341753, 32406909]; AS3MT [PMID 28537708, 32406909]; CTSL [PMID 23968587, 32406909]; GSTO1 [PMID 16930657, 32406909]; PNP [PMID 12928150, 19248796, 32406909]; SLCO1B1 [PMID 16479312, 32406909].
CPEB3 is affected by 17beta-hydroxy-5alpha-androstan-3-one [PMID 29581250]; 2,2',5,5'-tetrachlorobiphenyl [PMID 36804509]; 2,3,7,8-tetrachlorodibenzodioxine [PMID 20106945, 21632981]; Arsenic [PMID 25304211]; Copper [PMID 20971185]; acrylamide [PMID 32763439]; aflatoxin B1 [PMID 20106945, 22100608]; arsenite(3-) [PMID 32406909]; atrazine [PMID 22378314]; benzo[a]pyrene [PMID 22316170, 27901495, 32234424]; bisphenol A [PMID 31601247]; cadmium atom [PMID 35301059]; calcitriol [PMID 21592394]; cisplatin [PMID 27392435]; clothianidin [PMID 31626844]; copper(II) sulfate [PMID 19549813]; cyclosporin A [PMID 20106945, 27989131]; doxorubicin [PMID 29803840]; entinostat [PMID 27188386]; folic acid [PMID 21867686]; formaldehyde [PMID 23416264]; fulvestrant [PMID 31601247]; hydrogen peroxide [PMID 20044591]; levonorgestrel [PMID 19074003]; methyl methanesulfonate [PMID 23649840].
CPEB3 is affected by naphthoquinone [PMID 23811387]; nickel atom [PMID 25583101]; nickel sulfate [PMID 22714537]; pentanal [PMID 26079696]; silicon dioxide [PMID 25351596, 34973136]; sodium arsenite [PMID 28595984, 34032870]; sunitinib [PMID 31533062]; testosterone [PMID 21592394]; testosterone undecanoate [PMID 19074003]; thimerosal [PMID 16870260]; tunicamycin [PMID 22378314]; urethane [PMID 28818685]; valproic acid [PMID 23179753, 29154799, 37505509].
CPEB3 is in a complex with G3BP1.